Curated chemical-gene interactions, Comparative Toxicogenomics Database
Organism: organism not stated

Interactions in context:
- CDKN2A protein results in decreased susceptibility to the compound (PMID 20144594)

Compound: Artesunate (MeSH D000077332)
